Organism: Arabidopsis thaliana
Source: AraCyc 15.0

Reactions in order:
1. UDP-α-D-glucose + a 1,3-β-D-glucan => a 1,3-β-D-glucan + UDP (EC 2.4.1.34)
   enzyme: 1,3-β-glucan synthase, encoded by AT4G03550.1, AT5G36870.1, AT2G31960.1, AT2G13680.1, AT5G13000.1, AT3G14570.1, AT2G36850.1, AT3G14780.1, AT4G04970.1, AT3G59100.1, AT2G30680.1; evidence: computational
   enzyme: callose synthase, encoded by AT3G07160.2; evidence: computational
   enzyme: callose synthase, encoded by AT1G06490.1; evidence: computational, experimental, PMID 21175885, 21098675
   enzyme: 1,3-beta-glucan synthase, encoded by AT1G05570.1; evidence: author statement, computational, PMID 11283334

Genes (14): GSL05, GSL09, GSL03, CALS5, GSL10, CalS7, GSL12, CALS1, GSL04, GSL8, AT3G14780, GSL1, GSL11, AT2G30680

This is the pathway 1,3-β-D-glucan biosynthesis

Identifier: PWY-6773
Synonyms: callose biosynthesis
Pathway class: Polysaccharide Biosynthesis
Evidence: experimental
References: PMID 14555698

Summary:
Cell walls of higher plants contain callose, which is a linear homopolysaccharide made up a 1,3-β-D-glucan with β-1,6 branches. Callose plays an important role in many processes associated with plant development and in response to environmental stimuli in the form of abiotic and biotic stresses. Callose is also a transitory component of cell plate involved in the formation of new walls during cell division. It is a structural component of plasmodesmatal canals, and is also found in developing cell walls of fibre cells and cotton seed hairs [PMID 19410266].

The source for the sugar units for callose biosynthesis is UDP-D-glucose, and the main enzyme in callose biosynthesis is callose synthase. The molecular mechanism underlying callose biosynthesis is still poorly understood. Molecular studies have revealed a set of genes in Arabidopsis genome that catalyze and degrade callose [PMID 19286936]. 12 glucan synthase like (GSL) genes appear to be involved in male gametogenesis in Arabidopsis [PMID 18315544]. Two genes, GSL1 and GSL5, are also known to play a role in pollen development and fertility [PMID 16021399].

Callose is degraded by β-1,3-glucanases [PMID 11785931]. 

See [PMID 19816126] for a review.
